# DECR1, 2,4-dienoyl CoA reductase 1, mitochondrial (Homo sapiens)

Lipid-related gene in the LIPID MAPS Proteome Database (LMP004256). Gene ID 1666. UniProt Q16698.

Synonyms: DECR; NADPH; SDR18C1
Alternate names: 2,4-dienoyl-CoA reductase, mitochondrial; 4-enoyl-CoA reductase; short chain dehydrogenase/reductase family 18C, member 1
Map Location: 8q21.3
EC Number: 1.3.1.34
Summary: This gene encodes an accessory enzyme which participates in the beta-oxidation and metabolism of unsaturated fatty enoyl-CoA esters. [provided by RefSeq, Jul 2008]
Biophysicochemical Properties: Kinetic parameters: KM=7.7 uM for NADPH ; KM=14.3 uM for trans-2,trans-4-hexadienoyl-CoA ; Vmax=30.3 umol/min/mg enzyme ;
Catalytic Activity: Trans-2,3-didehydroacyl-CoA + NADP(+) = trans,trans-2,3,4,5-tetradehydroacyl-CoA + NADPH.
Function: Auxiliary enzyme of beta-oxidation. It participates in the metabolism of unsaturated fatty enoyl-CoA esters having double bonds in both even- and odd-numbered positions. Catalyzes the NADP-dependent reduction of 2,4-dienoyl-CoA to yield trans-3- enoyl-CoA.
Similarity: Belongs to the short-chain dehydrogenases/reductases (SDR) family. 2,4-dienoyl-CoA reductase subfamily.
Subcellular Location: Mitochondrion.
Subunit: Homotetramer.
Tissue Specificity: Heart = liver = pancreas > kidney >> skeletal muscle = lung.
Reactome pathways: Mitochondrial Fatty Acid Beta-Oxidation; mitochondrial fatty acid beta-oxidation of unsaturated fatty acids
GO function: 2,4-dienoyl-CoA reductase (NADPH) activity (IDA); NADPH binding (IDA); oxidoreductase activity, acting on NAD(P)H (TAS)
GO process: cellular lipid metabolic process (TAS); fatty acid beta-oxidation (IDA); protein homotetramerization (IDA); small molecule metabolic process (TAS)
GO component: cytoplasm (IDA); extracellular vesicular exosome (IDA); mitochondrial matrix (TAS); mitochondrion (NAS); nucleus (IDA)
Domains: Glucose/ribitol dehydrogenase; NAD(P)-binding domain